Reaction: NADH + 2 H(+) + 3-methylbenzoate = 3-methylbenzaldehyde + NAD(+) + H2O
Mass and charge balanced.

The same reaction in each source database:
- BiGG: 2 H+ + Nicotinamide adenine dinucleotide - reduced + M-toluate = H2O H2O + Nicotinamide adenine dinucleotide + 3-Methylbenzaldehyde
- MetaCyc: 3-methylbenzaldehyde + NAD+ + H2O => 3-methylbenzoate + NADH + 2 H+
- Rhea: 3-methylbenzaldehyde + NAD(+) + H2O = 3-methylbenzoate + NADH + 2 H(+)
- SABIO-RK: NAD+ + H2O + m-Methylbenzaldehyde = NADH + H+ + m-Methylbenzoate
- ModelSEED: H2O + NAD + m-Tolualdehyde = NADH + 2 H+ + m-toluate

Names: Benzaldehyde dehydrogenase; RXN-8583.c; benzaldehyde dehydrogenase (NAD(+)); aldehyde dehydrogenase (NAD(+)); benzaldehyde dehydrogenase (NADP(+))
EC numbers: 1.2.1.28 (benzaldehyde dehydrogenase (NAD(+))); 1.2.1.3 (aldehyde dehydrogenase (NAD(+))); 1.2.1.7 (benzaldehyde dehydrogenase (NADP(+)))
Source identifiers: BiGG 3MBZDH, MetaCyc RXN-8583, Rhea 80375, SABIO-RK 6945, ModelSEED rxn12781
MetaNetX MNXR94915
